Pathway figure: Scheme illustrating the possible mechanisms of CRM197‐mediated reversal of resistance against paclitaxel by inhibiting NAC‐1 in paclitaxel‐resistant ovarian cancer cells
Paper: CRM197 reverses paclitaxel resistance by inhibiting the NAC‐1/Gadd45 pathway in paclitaxel‐resistant ovarian cancer cells. Xiao‐han Tang, et al. Cancer Med. 2019 Oct;8(14):6426-6436. PMC6797568, F6
Text mining of the figure suggests these Homo sapiens genes: GADD45GIP1, MAPK10, HBEGF, NACC1, MAPK9, MAPK8
